L-Methionyl-tRNA (cpd12105) in ModelSEED biochemistry

formula C25H37N6O17P2R2S, charge -1, mass 383.0

Synonyms: L-Methionyl-tRNA (Met); L-Methionyl-tRNA(Met); L-methionyl-tRNA(Met)

KEGG C02430; BiGG mettrna

Formed in:
- ATP + L-Methionine + tRNA(Met) <=> PPi + AMP + H+ + L-Methionyl-tRNA (rxn06443, EC 6.1.1.10)
Consumed in:
- 10-Formyltetrahydrofolate + L-Methionyl-tRNA <=> H+ + Tetrahydrofolate + N-Formylmethionyl-tRNA (rxn06538, EC 2.1.2.9)
- H2O + 10-Formyltetrahydrofolate + L-Methionyl-tRNA <=> Tetrahydrofolate + 10-formylmethionyl-tRNA(met) (rxn11129)
- 4.2 ATP + 0.05 L-Lysyl-tRNA + 0.13 L-Alanyl-tRNA + 0.07 L-Leucyl-tRNA + 0.03 L-Arginyl-tRNA + 0.04 Gln-tRNA(Gln) + 0.2 Glycyl-tRNA(Gly) + 0.02 L-Methionyl-tRNA + 0.04 L-Seryl-tRNA(Ser) + 0.08 L-Valyl-tRNA(Val) + 0.04 L-Prolyl-tRNA(Pro) + 0.02 L-Tyrosyl-tRNA(Tyr) + 0.04 L-Aspartyl-tRNA(Asp) + 0.04 L-Glutamyl-tRNA-Glu + 0.01 L-Histidyl-tRNA(His) + 0.05 L-Threonyl-tRNA(Thr) + 0.02 L-Cysteinyl-tRNA(Cys) + 0.05 L-Isoleucyl-tRNA(Ile) + 0.04 Asn-tRNA(Asn) + 0.02 L-Phenylalanyl-tRNA(Phe) + 0.01 L-Tryptophanyl-tRNA(Trp) <=> 4.2 ADP + 4.2 Phosphate + 0.0988 Protein + 0.02 tRNA(Tyr) + 0.13 tRNA(Ala) + 0.03 tRNA(Arg) + 0.04 tRNA(Asn) + 0.04 tRNA(Asp) + 0.02 tRNA(Cys) + 0.04 tRNA(Gln) + 0.04 tRNA-Glu + 0.2 tRNA(Gly) + 0.01 tRNA(His) + 0.05 tRNA(Ile) + 0.07 tRNA(Leu) + 0.05 tRNA(Lys) + 0.02 tRNA(Met) + 0.02 tRNA(Phe) + 0.04 tRNA(Pro) + 0.04 tRNA(Ser) + 0.05 tRNA(Thr) + 0.01 tRNA(Trp) + 0.08 tRNA(Val) (rxn12192)
- 19974 H2O + 19944 GTP + 1083 L-Alanyl-tRNA + 777 L-Leucyl-tRNA + 449 L-Arginyl-tRNA + 524 Gln-tRNA(Gln) + 934 Glycyl-tRNA(Gly) + 257 L-Methionyl-tRNA + 598 L-Seryl-tRNA(Ser) + 596 L-Valyl-tRNA(Val) + 436 L-Prolyl-tRNA(Pro) + 253 L-Tyrosyl-tRNA(Tyr) + 660 L-Aspartyl-tRNA(Asp) + 612 L-Glutamyl-tRNA-Glu + 177 L-Histidyl-tRNA(His) + 566 L-Threonyl-tRNA(Thr) + 107 L-Cysteinyl-tRNA(Cys) + 506 L-Isoleucyl-tRNA(Ile) + 507 Asn-tRNA(Asn) + 330 L-Phenylalanyl-tRNA(Phe) + 125 L-Tryptophanyl-tRNA(Trp) + 505 L-Lysine-tRNA (Lys) <=> 19944 Phosphate + 19944 GDP + 28346 H+ + 253 tRNA(Tyr) + 1083 tRNA(Ala) + 449 tRNA(Arg) + 507 tRNA(Asn) + 660 tRNA(Asp) + 107 tRNA(Cys) + 524 tRNA(Gln) + 612 tRNA-Glu + 934 tRNA(Gly) + 177 tRNA(His) + 506 tRNA(Ile) + 777 tRNA(Leu) + 505 tRNA(Lys) + 257 tRNA(Met) + 330 tRNA(Phe) + 436 tRNA(Pro) + 598 tRNA(Ser) + 566 tRNA(Thr) + 125 tRNA(Trp) + 596 tRNA(Val) + protein for shewanella MR-1 (aerobic growth) (rxn13742)
- L-Methionyl-tRNA <=> tRNA(Met) + L-Methionine_biomass (rxn31119)
- L-Methionyl-tRNA <=> tRNA(Met) + C00073_biomass (rxn31611)